Kluyveromyces_marxianus-GEM: Transport reactions (diffusion)
Organism: Kluyveromyces marxianus
214 reactions and 105 genes.

reaction | equation | compartment | EC | gene rule | PMID
r_1509: diffusion: (R,R)-2,3-butanediol[c]<=>[e] | (R,R)-2,3-butanediol [cytoplasm] <=> (R,R)-2,3-butanediol [extracellular] | several | - | - | -
r_1510: diffusion: (R)-carnitine [e]<=>[c] | (R)-carnitine [extracellular] <=> (R)-carnitine [cytoplasm] | several | - | GRP78 or KLMA_60040 or SSA2 or SSA3 or SSB or SSC1 or SSQ1 | -
r_1511: diffusion: (R)-lactate [e]<=>[c] | (R)-lactate [mitochondrion] <=> (R)-lactate [cytoplasm] | several | - | GRP78 or KLMA_60040 or MCH1 or SSA2 or SSA3 or SSB or SSC1 or SSQ1 | -
r_1512: diffusion: (R)-lactate [e]<=>[c] | (R)-lactate [cytoplasm] <=> (R)-lactate [extracellular] | several | - | GRP78 or KLMA_60040 or MCH1 or SSA2 or SSA3 or SSB or SSC1 or SSQ1 | -
r_1513: diffusion: (R)-mevalonate[e]<=>[c] | (R)-mevalonate [extracellular] <=> (R)-mevalonate [cytoplasm] | several | - | - | -
r_1514: diffusion: (S)-1-pyrroline-5-carboxylate [m]=>[c] | (S)-1-pyrroline-5-carboxylate [mitochondrion] => (S)-1-pyrroline-5-carboxylate [cytoplasm] | several | - | QCR9 | -
r_1515: diffusion: (S)-3-methyl-2-oxopentanoate [m]<=>[c] | (S)-3-methyl-2-oxopentanoate [mitochondrion] <=> (S)-3-methyl-2-oxopentanoate [cytoplasm] | several | - | KLMA_60040 | -
r_1516: diffusion: (S)-3-methyl-2-oxopentanoate[e]<=>[c] | (S)-3-methyl-2-oxopentanoate [extracellular] <=> (S)-3-methyl-2-oxopentanoate [cytoplasm] | several | - | - | -
r_1517: diffusion: (S)-lactate [e]<=>[c] | (S)-lactate [mitochondrion] <=> (S)-lactate [cytoplasm] | several | - | GRP78 or KLMA_60040 or MCH1 or SSA2 or SSA3 or SSB or SSC1 or SSQ1 | -
r_1518: diffusion: (S)-lactate [e]<=>[c] | (S)-lactate [cytoplasm] <=> (S)-lactate [extracellular] | several | - | GRP78 or KLMA_60040 or MCH1 or SSA2 or SSA3 or SSB or SSC1 or SSQ1 | -
r_1519: diffusion: (S)-malate [c]<=>[e] | (S)-malate [cytoplasm] <=> (S)-malate [extracellular] | several | - | GRP78 or KLMA_60040 or SSA2 or SSA3 or SSB or SSC1 or SSQ1 | -
r_1520: diffusion: 14-demethyllanosterol[e]<=>[c] | 14-demethyllanosterol [extracellular] <=> 14-demethyllanosterol [cytoplasm] | several | - | - | -
r_1521: diffusion: 2-(alpha-hydroxyethyl)thiamine diphosphate [m]=>[c] | 2-(alpha-hydroxyethyl)thiamine diphosphate [mitochondrion] => 2-(alpha-hydroxyethyl)thiamine diphosphate [cytoplasm] | several | - | QCR9 | -
r_1522: diffusion: 2-dehydropantoate [m]<=>[c] | 2-dehydropantoate [mitochondrion] <=> 2-dehydropantoate [cytoplasm] | several | - | KLMA_60040 | -
r_1523: diffusion: 2-dehydropantoate [m]=>[c] | 2-dehydropantoate [mitochondrion] => 2-dehydropantoate [cytoplasm] | several | - | QCR9 | -
r_1524: diffusion: 2-isopropylmalate [m]<=>[c] | 2-isopropylmalate [mitochondrion] <=> 2-isopropylmalate [cytoplasm] | several | - | KLMA_60040 | -
r_1526: diffusion: 2-isopropylmalate[c]<=>[e] | 2-isopropylmalate [cytoplasm] <=> 2-isopropylmalate [extracellular] | several | - | - | -
r_1525: diffusion: 2-isopropylmalate [m]=>[c] | 2-isopropylmalate [mitochondrion] => 2-isopropylmalate [cytoplasm] | several | - | QCR9 | -
r_1527: diffusion: 2-methylcitrate [m]<=>[c] | 2-methylcitrate [mitochondrion] <=> 2-methylcitrate [cytoplasm] | several | - | KLMA_60040 | -
r_1528: diffusion: 2-oxoglutarate [e]<=>[c] | 2-oxoglutarate [cytoplasm] <=> 2-oxoglutarate [extracellular] | several | - | GRP78 or KLMA_60040 or SSA2 or SSA3 or SSB or SSC1 or SSQ1 | -
r_1529: diffusion: 2-phenylethanol [e]<=>[c] | 2-phenylethanol [extracellular] <=> 2-phenylethanol [cytoplasm] | several | - | - | -
r_1530: diffusion: 2-phenylethanol [m]<=>[c] | 2-phenylethanol [mitochondrion] <=> 2-phenylethanol [cytoplasm] | several | - | - | -
r_1531: diffusion: 2'-deoxyadenosine [e]<=>[c] | 2'-deoxyadenosine [extracellular] <=> 2'-deoxyadenosine [cytoplasm] | several | - | FUN26 | -
r_1532: diffusion: 2'-deoxyguanosine [e]<=>[c] | 2'-deoxyguanosine [extracellular] <=> 2'-deoxyguanosine [cytoplasm] | several | - | FUN26 | -
r_1533: diffusion: 2'-deoxyinosine [e]<=>[c] | 2'-deoxyinosine [extracellular] <=> 2'-deoxyinosine [cytoplasm] | several | - | FUN26 | -
r_1534: diffusion: 2'-deoxyuridine [e]<=>[c] | 2'-deoxyuridine [extracellular] <=> 2'-deoxyuridine [cytoplasm] | several | - | FUN26 | -
r_1538: diffusion: 3-methyl-2-oxobutanoate [m]<=>[c] | 3-methyl-2-oxobutanoate [mitochondrion] <=> 3-methyl-2-oxobutanoate [cytoplasm] | several | - | KLMA_60040 | -
r_1537: diffusion: 3-methyl-2-oxobutanoate [c]<=>[r] | 3-methyl-2-oxobutanoate [cytoplasm] <=> 3-methyl-2-oxobutanoate [endoplasmic Reticulum] | several | - | - | -
r_1539: diffusion: 3-methyl-2-oxobutanoate [m]=>[c] | 3-methyl-2-oxobutanoate [mitochondrion] => 3-methyl-2-oxobutanoate [cytoplasm] | several | - | QCR9 | -
r_1540: diffusion: 3-methylbutanal[c]<=>[e] | 3-methylbutanal [cytoplasm] <=> 3-methylbutanal [extracellular] | several | - | - | -
r_1541: diffusion: 3-methylbutanal[c]<=>[m] | 3-methylbutanal [cytoplasm] <=> 3-methylbutanal [mitochondrion] | several | - | - | -
r_1544: diffusion: 4-aminobenzoate [e]<=>[c] | 4-aminobenzoate [cytoplasm] <=> 4-aminobenzoate [extracellular] | several | - | GRP78 or KLMA_60040 or SSA2 or SSA3 or SSB or SSC1 or SSQ1 | -
r_1545: diffusion: 4-methyl-2-oxopentanoate [m]<=>[c] | 4-methyl-2-oxopentanoate [mitochondrion] <=> 4-methyl-2-oxopentanoate [cytoplasm] | several | - | KLMA_60040 | -
r_1546: diffusion: 4-methyl-2-oxopentanoate [m]=>[c] | 4-methyl-2-oxopentanoate [mitochondrion] => 4-methyl-2-oxopentanoate [cytoplasm] | several | - | QCR9 | -
r_1547: diffusion: 5-aminolevulinate[c]<=>[m] | 5-aminolevulinate [cytoplasm] <=> 5-aminolevulinate [mitochondrion] | several | - | - | -
r_1548: diffusion: 5-formyltetrahydrofolic acid[e]<=>[c] | 5-formyltetrahydrofolic acid [extracellular] <=> 5-formyltetrahydrofolic acid [cytoplasm] | several | - | - | -
r_1549: diffusion: 7,8-diaminononanoate[e]<=>[c] | 7,8-diaminononanoate [extracellular] <=> 7,8-diaminononanoate [cytoplasm] | several | - | - | -
r_1550: diffusion: 9H-xanthine[e]<=>[c] | 9H-xanthine [extracellular] <=> 9H-xanthine [cytoplasm] | several | - | - | -
r_1551: diffusion: acetaldehyde[e]<=>[c] | acetaldehyde [extracellular] <=> acetaldehyde [cytoplasm] | several | - | - | -
r_1552: diffusion: acetaldehyde[m]<=>[c] | acetaldehyde [mitochondrion] <=> acetaldehyde [cytoplasm] | several | - | - | -
r_1554: diffusion: acetate [e]<=>[c] | acetate [extracellular] <=> acetate [cytoplasm] | several | - | ADY2 or ADY2 or ADY2 or ATO2 or ATO3 or GRP78 or KLMA_60040 or MCH1 or SSA2 or SSA3 or SSB or SSC1 or SSQ1 | -
r_1553: diffusion: acetate [c]<=>[m] | acetate [cytoplasm] <=> acetate [mitochondrion] | several | - | KLMA_60040 | -
r_1555: diffusion: acetate [m]=>[c] | acetate [mitochondrion] => acetate [cytoplasm] | several | - | QCR9 | -
r_1556: diffusion: adenosine [e]<=>[c] | adenosine [extracellular] <=> adenosine [cytoplasm] | several | - | FUN26 | -
r_1557: diffusion: adenosine 3',5'-bismonophosphate [e]<=>[c] | adenosine 3',5'-bismonophosphate [extracellular] <=> adenosine 3',5'-bismonophosphate [cytoplasm] | several | - | FUN26 | -
r_1558: diffusion: ADP [e]<=>[c] | ADP [extracellular] <=> ADP [cytoplasm] | several | - | FUN26 | -
r_1559: diffusion: allantoate[e]=>[c] | allantoate [extracellular] => allantoate [cytoplasm] | several | - | AGP1 or AGP2 or AVT2 or AVT3 or AVT4 or AVT6 or AVT7 or BAP3 or BIO5 or BIO5 or BIO5 or CAN1 or DIP5 or GAP1 or GNP1 or HIP1 or HNM1 or LYP1 or MUP1 or PUT4 or PUT4 or SAM3 or SSY1 or SSY1 or TAT2 or TPO5 or UGA4 or UGA4 or UGA4 | -
r_1560: diffusion: allantoin [e]=>[c] | allantoin [extracellular] => allantoin [cytoplasm] | several | - | AGP1 or AGP2 or AVT2 or AVT3 or AVT4 or AVT6 or AVT7 or BAP3 or BIO5 or BIO5 or BIO5 or CAN1 or DIP5 or GAP1 or GNP1 or HIP1 or HNM1 or LYP1 or MUP1 or PUT4 or PUT4 or SAM3 or SSY1 or SSY1 or TAT2 or TPO5 or UGA4 or UGA4 or UGA4 | -
r_1561: diffusion: alpha-D-glucosamine 6-phosphate[e]<=>[c] | alpha-D-glucosamine 6-phosphate [extracellular] <=> alpha-D-glucosamine 6-phosphate [cytoplasm] | several | - | - | -
r_1562: diffusion: alpha-D-glucose [e]<=>[c] | alpha-D-glucose [extracellular] <=> alpha-D-glucose [cytoplasm] | several | - | HGT1 or HGT1 or HGT1 or HGT1 or HXT14 or HXT15 or ITR2 or KHT2 or KHT2 or KHT2 or KLMA_20402 or KLMA_20580 or KLMA_70050 or LAC12 or LAC12 or LAC12 or LAC12 or PLT5 or RAG1 or RAG1 or SNF3 or STL1 or STL1 or TPO1 or TPO3 or ywtG or ywtG | -
r_1563: diffusion: ammonium [e]<=>[c] | ammonium [extracellular] <=> ammonium [cytoplasm] | several | - | ADY2 or ADY2 or ADY2 or ATO2 or ATO3 or MEP2 or MEP3 | -
r_1564: diffusion: ammonium [m]<=>[c] | ammonium [mitochondrion] <=> ammonium [cytoplasm] | several | - | - | -
r_1565: diffusion: ascorbate [e]<=>[c] | ascorbate [cytoplasm] <=> ascorbate [extracellular] | several | - | GRP78 or KLMA_60040 or SSA2 or SSA3 or SSB or SSC1 or SSQ1 | -
r_1566: diffusion: ATP [e]<=>[c] | ATP [extracellular] <=> ATP [cytoplasm] | several | - | FUN26 or GRP78 or KLMA_60040 or SSA2 or SSA3 or SSB or SSC1 or SSQ1 | -
r_1567: diffusion: beta-alanine [e]=>[c] | beta-alanine [extracellular] => beta-alanine [cytoplasm] | several | - | NYV1 or PEP12 or SNC2 or SSO1 or TLG2 or VAM3 | -
r_1568: diffusion: beta-D-fructose [e]<=>[c] | beta-D-fructose [extracellular] <=> beta-D-fructose [cytoplasm] | several | - | HGT1 or HGT1 or HGT1 or HGT1 or HXT14 or HXT15 or ITR2 or KHT2 or KHT2 or KHT2 or KLMA_20402 or KLMA_20580 or KLMA_70050 or LAC12 or LAC12 or LAC12 or LAC12 or PLT5 or RAG1 or RAG1 or SNF3 or STL1 or STL1 or TPO1 or TPO3 or ywtG or ywtG | -
r_1569: diffusion: beta-D-glucose [e]<=>[c] | beta-D-glucose [extracellular] <=> beta-D-glucose [cytoplasm] | several | - | HGT1 or HGT1 or HGT1 or HGT1 or HXT14 or HXT15 or ITR2 or KHT2 or KHT2 or KHT2 or KLMA_20402 or KLMA_20580 or KLMA_70050 or LAC12 or LAC12 or LAC12 or LAC12 or PLT5 or RAG1 or RAG1 or SNF3 or STL1 or STL1 or TPO1 or TPO3 or ywtG or ywtG | -
r_1570: diffusion: beta-D-glucose 6-phosphate [e]<=>[c] | beta-D-glucose 6-phosphate [cytoplasm] <=> beta-D-glucose 6-phosphate [extracellular] | several | - | GRP78 or KLMA_60040 or SSA2 or SSA3 or SSB or SSC1 or SSQ1 | -
r_1572: diffusion: bicarbonate [m]=>[c] | bicarbonate [mitochondrion] => bicarbonate [cytoplasm] | several | - | QCR9 | -
r_1571: diffusion: bicarbonate [e]<=>[c] | bicarbonate [cytoplasm] <=> bicarbonate [extracellular] | several | - | GRP78 or KLMA_60040 or SSA2 or SSA3 or SSB or SSC1 or SSQ1 | -
r_1573: diffusion: butanoic acid [e]<=>[c] | butanoic acid [cytoplasm] <=> butanoic acid [extracellular] | several | - | GRP78 or SSA2 or SSA3 or SSB or SSC1 or SSQ1 | -
r_1574: diffusion: butanoyl-CoA [c]<=>[m] | butanoyl-CoA [cytoplasm] <=> butanoyl-CoA [mitochondrion] | several | - | - | -
r_1575: diffusion: butyrate[e]<=>[c] | butyrate [extracellular] <=> butyrate [cytoplasm] | several | - | - | -
r_1576: diffusion: carbon dioxide [e]<=>[c] | CO2 [extracellular] <=> CO2 [cytoplasm] | several | - | - | -
r_1577: diffusion: carbon dioxide [m]<=>[c] | CO2 [mitochondrion] <=> CO2 [cytoplasm] | several | - | - | -
r_1578: diffusion: citrate [m]<=>[c] | citrate [mitochondrion] <=> citrate [cytoplasm] | several | - | KLMA_60040 | -
r_1580: diffusion: citrate, H+ [e]<=>[c] | citrate [cytoplasm] <=> citrate [extracellular] | several | - | GRP78 or KLMA_60040 or SSA2 or SSA3 or SSB or SSC1 or SSQ1 | -
r_1579: diffusion: citrate [m]=>[c] | citrate [mitochondrion] => citrate [cytoplasm] | several | - | QCR9 | -
r_1581: diffusion: cytidine [e]<=>[c] | cytidine [extracellular] <=> cytidine [cytoplasm] | several | - | FUN26 | -
r_1582: diffusion: D-4-hydroxy-2-oxoglutarate [m]<=>[c] | D-4-hydroxy-2-oxoglutarate [mitochondrion] <=> D-4-hydroxy-2-oxoglutarate [cytoplasm] | several | - | KLMA_60040 | -
r_1583: diffusion: D-4-hydroxy-2-oxoglutarate [m]=>[c] | D-4-hydroxy-2-oxoglutarate [mitochondrion] => D-4-hydroxy-2-oxoglutarate [cytoplasm] | several | - | QCR9 | -
r_1584: diffusion: D-arginine [e]<=>[c] | D-arginine [extracellular] <=> D-arginine [cytoplasm] | several | - | ARN1 or ARN2 or ARN2 or ARN2 or BTN1 or GEX1 or KLMA_30001 or KLMA_50001 or KLMA_60558 or KLMA_70001 or SIT1 or VBA1 or fnx1 or fnx1 | -
r_1585: diffusion: D-fructose [e]<=>[c] | D-fructose [extracellular] <=> D-fructose [cytoplasm] | several | - | HGT1 or HGT1 or HGT1 or HGT1 or HXT14 or HXT15 or ITR2 or KHT2 or KHT2 or KHT2 or KLMA_20402 or KLMA_20580 or KLMA_70050 or LAC12 or LAC12 or LAC12 or LAC12 or PLT5 or RAG1 or RAG1 or SNF3 or STL1 or STL1 or TPO1 or TPO3 or ywtG or ywtG | -
r_1586: diffusion: D-galactose [e]<=>[c] | D-galactose [extracellular] <=> D-galactose [cytoplasm] | several | - | HGT1 or HGT1 or HGT1 or HGT1 or HXT14 or HXT15 or ITR2 or KHT2 or KHT2 or KHT2 or KLMA_20402 or KLMA_20580 or KLMA_70050 or LAC12 or LAC12 or LAC12 or LAC12 or PLT5 or RAG1 or RAG1 or SNF3 or STL1 or STL1 or ywtG or ywtG | -
r_1587: diffusion: D-glucosamine [e]=>[c] | D-glucosamine [extracellular] => D-glucosamine [cytoplasm] | several | - | - | -
r_1588: diffusion: D-glucose [e]<=>[c] | D-glucose [extracellular] <=> D-glucose [cytoplasm] | several | - | HGT1 or HGT1 or HGT1 or HGT1 or HXT14 or HXT15 or ITR2 or KHT2 or KHT2 or KHT2 or KLMA_20402 or KLMA_20580 or KLMA_70050 or LAC12 or LAC12 or LAC12 or LAC12 or PLT5 or RAG1 or RAG1 or SNF3 or STL1 or STL1 or TPO1 or TPO3 or ywtG or ywtG | -
r_1589: diffusion: D-mannose [e]<=>[c] | D-mannose [extracellular] <=> D-mannose [cytoplasm] | several | - | HGT1 or HGT1 or HGT1 or HGT1 or HXT14 or HXT15 or ITR2 or KHT2 or KHT2 or KHT2 or KLMA_20402 or KLMA_20580 or KLMA_70050 or LAC12 or LAC12 or LAC12 or LAC12 or PLT5 or RAG1 or RAG1 or SNF3 or STL1 or STL1 or ywtG or ywtG | -
r_1590: diffusion: D-xylose [e]<=>[c] | D-xylose [extracellular] <=> D-xylose [cytoplasm] | several | - | HGT1 or HGT1 or HGT1 or HGT1 or HXT14 or HXT15 or ITR2 or KHT2 or KHT2 or KHT2 or KLMA_20402 or KLMA_20580 or KLMA_70050 or LAC12 or LAC12 or LAC12 or LAC12 or PLT5 or RAG1 or RAG1 or SNF3 or STL1 or STL1 or ywtG or ywtG | -
r_1596: diffusion: deoxycytidine [e]<=>[c] | deoxycytidine [extracellular] <=> deoxycytidine [cytoplasm] | several | - | FUN26 | -
r_1597: diffusion: dihydroxyacetone phosphate [c]<=>[m] | dihydroxyacetone phosphate [cytoplasm] <=> dihydroxyacetone phosphate [mitochondrion] | several | - | - | -
r_1598: diffusion: episterol[c]<=>[r] | episterol [cytoplasm] <=> episterol [endoplasmic Reticulum] | several | - | - | -
r_1599: diffusion: ergosta-5,7,22,24(28)-tetraen-3beta-ol[c]<=>[r] | ergosta-5,7,22,24(28)-tetraen-3beta-ol [cytoplasm] <=> ergosta-5,7,22,24(28)-tetraen-3beta-ol [endoplasmic Reticulum] | several | - | - | -
r_1601: diffusion: ergosterol [e]<=>[c] | ergosterol [extracellular] <=> ergosterol [cytoplasm] | several | - | ARV1 | -
r_1600: diffusion: ergosterol [c]<=>[r] | ergosterol [cytoplasm] <=> ergosterol [endoplasmic Reticulum] | several | - | - | -
r_1602: diffusion: erythro-4-hydroxy-L-glutamic acid [m]<=>[c] | erythro-4-hydroxy-L-glutamic acid [mitochondrion] <=> erythro-4-hydroxy-L-glutamic acid [cytoplasm] | several | - | KLMA_60040 | -
r_1603: diffusion: erythro-4-hydroxy-L-glutamic acid [m]=>[c] | erythro-4-hydroxy-L-glutamic acid [mitochondrion] => erythro-4-hydroxy-L-glutamic acid [cytoplasm] | several | - | QCR9 | -
r_1604: diffusion: ethanol[c]<=>[m] | ethanol [cytoplasm] <=> ethanol [mitochondrion] | several | - | - | -
r_1605: diffusion: ethyl acetate [c]=>[e] | ethyl acetate [cytoplasm] => ethyl acetate [extracellular] | several | - | - | -
r_1606: diffusion: fecosterol [c]<=>[r] | fecosterol [cytoplasm] <=> fecosterol [endoplasmic Reticulum] | several | - | - | -
r_1608: diffusion: formate [e]<=>[c] | formate [extracellular] <=> formate [cytoplasm] | several | - | GRP78 or KLMA_60040 or KLMA_60323 or MCH1 or SSA2 or SSA3 or SSB or SSC1 or SSQ1 | -
r_1607: diffusion: formate [c]<=>[m] | formate [cytoplasm] <=> formate [mitochondrion] | several | - | KLMA_60040 | -
r_1609: diffusion: formate [m]=>[c] | formate [mitochondrion] => formate [cytoplasm] | several | - | QCR9 | -
r_1610: diffusion: fumarate [e]<=>[c] | fumarate [cytoplasm] <=> fumarate [extracellular] | several | - | GRP78 or KLMA_60040 or SSA2 or SSA3 or SSB or SSC1 or SSQ1 | -
r_1611: diffusion: G00006 [c]<=>[r] | G00006 [cytoplasm] <=> G00006 [endoplasmic Reticulum] | several | - | - | -
r_1612: diffusion: G00009 [c]<=>[r] | G00009 [cytoplasm] <=> G00009 [endoplasmic Reticulum] | several | - | - | -
r_1613: diffusion: G10617 [c]<=>[r] | G10617 [cytoplasm] <=> G10617 [endoplasmic Reticulum] | several | - | - | -
r_1614: diffusion: glutathione disulfide[e]=>[c] | glutathione disulfide [extracellular] => glutathione disulfide [cytoplasm] | several | - | - | -
r_1615: diffusion: glutathione[e]=>[c] | glutathione [extracellular] => glutathione [cytoplasm] | several | - | OPT1 | -
r_1616: diffusion: glycerol [e]<=>[c] | glycerol [extracellular] <=> glycerol [cytoplasm] | several | - | FPS1 | -
r_1617: diffusion: glycolaldehyde [e]<=>[c] | glycolaldehyde [extracellular] <=> glycolaldehyde [cytoplasm] | several | - | - | -
r_1618: diffusion: glyoxylate[c]<=>[e] | glyoxylate [cytoplasm] <=> glyoxylate [extracellular] | several | - | - | -
r_1619: diffusion: GTP [c]<=>[m] | GTP [cytoplasm] <=> GTP [mitochondrion] | several | - | KLMA_60040 | -
r_1620: diffusion: GTP [m]=>[c] | GTP [mitochondrion] => GTP [cytoplasm] | several | - | QCR9 | -
r_1621: diffusion: guanosine [e]<=>[c] | guanosine [extracellular] <=> guanosine [cytoplasm] | several | - | FUN26 | -
r_1622: diffusion: H+ [c]<=>[r] | H+ [cytoplasm] <=> H+ [endoplasmic Reticulum] | several | - | - | -
r_1623: diffusion: H+ [c]=>[e] | 2 H+ [cytoplasm] => 2 H+ [extracellular] | several | - | COB | -
r_1624: diffusion: H+ [e]<=>[c] | H+ [cytoplasm] <=> H+ [extracellular] | several | - | GRP78 or SSA2 or SSA3 or SSB or SSC1 or SSQ1 | -
r_1625: diffusion: H2O [e]<=>[c] | H2O [extracellular] <=> H2O [cytoplasm] | several | - | AQY1 or VMA21 | -
r_1626: diffusion: H2O [m]<=>[c] | H2O [mitochondrion] <=> H2O [cytoplasm] | several | - | - | -
r_1627: diffusion: histamine [c]=>[e] | histamine [cytoplasm] => histamine [extracellular] | several | - | NYV1 or PEP12 or SNC2 or SSO1 or TLG2 or VAM3 | -
r_1628: diffusion: homoisocitrate [m]<=>[c] | homoisocitrate [mitochondrion] <=> homoisocitrate [cytoplasm] | several | - | KLMA_60040 | -
r_1629: diffusion: homoisocitrate [m]=>[c] | homoisocitrate [mitochondrion] => homoisocitrate [cytoplasm] | several | - | QCR9 | -
r_1630: diffusion: inosine [e]<=>[c] | inosine [extracellular] <=> inosine [cytoplasm] | several | - | FUN26 | -
r_1631: diffusion: iron [e]<=>[c] | iron [extracellular] <=> iron [cytoplasm] | several | - | CCC1 or FET3 or FET4 or FET5 or FTH1 or FTR1 or GRP78 or SSA2 or SSA3 or SSB or SSC1 or SSQ1 | -
r_1632: diffusion: isoamyl acetate[c]<=>[e] | isoamyl acetate [cytoplasm] <=> isoamyl acetate [extracellular] | several | - | - | -
r_1633: diffusion: isoamylol [c]<=>[e] | isoamylol [cytoplasm] <=> isoamylol [extracellular] | several | - | - | -
r_1634: diffusion: isoamylol[c]<=>[m] | isoamylol [cytoplasm] <=> isoamylol [mitochondrion] | several | - | - | -
r_1635: diffusion: isobutanol[c]<=>[e] | isobutanol [cytoplasm] <=> isobutanol [extracellular] | several | - | - | -
r_1636: diffusion: isobutanol[c]<=>[m] | isobutanol [cytoplasm] <=> isobutanol [mitochondrion] | several | - | - | -
r_1637: diffusion: isobutyl acetate [c]=>[e] | isobutyl acetate [cytoplasm] => isobutyl acetate [extracellular] | several | - | - | -
r_1638: diffusion: isobutyraldehyde [c]<=>[e] | isobutyraldehyde [cytoplasm] <=> isobutyraldehyde [extracellular] | several | - | - | -
r_1640: diffusion: isocitrate [m]<=>[c] | isocitrate [mitochondrion] <=> isocitrate [cytoplasm] | several | - | KLMA_60040 | -
r_1639: diffusion: isocitrate [e]<=>[c] | isocitrate [cytoplasm] <=> isocitrate [extracellular] | several | - | GRP78 or KLMA_60040 or SSA2 or SSA3 or SSB or SSC1 or SSQ1 | -
r_1641: diffusion: isocitrate [m]=>[c] | isocitrate [mitochondrion] => isocitrate [cytoplasm] | several | - | QCR9 | -
r_1642: diffusion: L-arabinitol[e]<=>[c] | L-arabinitol [extracellular] <=> L-arabinitol [cytoplasm] | several | - | - | -
r_1643: diffusion: L-arginine [e]<=>[c] | L-arginine [extracellular] <=> L-arginine [cytoplasm] | several | - | ARN1 or ARN2 or ARN2 or ARN2 or BTN1 or GEX1 or KLMA_30001 or KLMA_50001 or KLMA_60558 or KLMA_70001 or SIT1 or VBA1 or fnx1 or fnx1 | -
r_1644: diffusion: L-asparagine [e]<=>[c] | L-asparagine [extracellular] <=> L-asparagine [cytoplasm] | several | - | ARN1 or ARN2 or ARN2 or ARN2 or GEX1 or KLMA_30001 or KLMA_50001 or KLMA_60558 or KLMA_70001 or SIT1 or VBA1 or fnx1 or fnx1 | -
r_1647: diffusion: L-aspartate [m]<=>[c] | L-aspartate [mitochondrion] <=> L-aspartate [cytoplasm] | several | - | KLMA_60040 | -
r_1645: diffusion: L-aspartate [c]=>[e] | L-aspartate [cytoplasm] => L-aspartate [extracellular] | several | - | NYV1 or PEP12 or SNC2 or SSO1 or TLG2 or VAM3 | -
r_1646: diffusion: L-aspartate [e]<=>[c] | L-aspartate [cytoplasm] <=> L-aspartate [extracellular] | several | - | GRP78 or KLMA_60040 or SSA2 or SSA3 or SSB or SSC1 or SSQ1 | -
r_1648: diffusion: L-aspartate [m]=>[c] | L-aspartate [mitochondrion] => L-aspartate [cytoplasm] | several | - | QCR9 | -
r_1649: diffusion: L-aspartate 4-semialdehyde [m]<=>[c] | L-aspartate 4-semialdehyde [mitochondrion] <=> L-aspartate 4-semialdehyde [cytoplasm] | several | - | KLMA_60040 | -
r_1650: diffusion: L-aspartate 4-semialdehyde [m]=>[c] | L-aspartate 4-semialdehyde [mitochondrion] => L-aspartate 4-semialdehyde [cytoplasm] | several | - | QCR9 | -
r_1651: diffusion: L-glucitol[e]<=>[c] | L-glucitol [extracellular] <=> L-glucitol [cytoplasm] | several | - | - | -
r_1654: diffusion: L-glutamate [m]<=>[c] | L-glutamate [mitochondrion] <=> L-glutamate [cytoplasm] | several | - | KLMA_60040 | -
r_1652: diffusion: L-glutamate [c]=>[e] | L-glutamate [cytoplasm] => L-glutamate [extracellular] | several | - | NYV1 or PEP12 or SNC2 or SSO1 or TLG2 or VAM3 | -
r_1653: diffusion: L-glutamate [e]<=>[c] | L-glutamate [cytoplasm] <=> L-glutamate [extracellular] | several | - | GRP78 or KLMA_60040 or SSA2 or SSA3 or SSB or SSC1 or SSQ1 | -
r_1655: diffusion: L-glutamate [m]=>[c] | L-glutamate [mitochondrion] => L-glutamate [cytoplasm] | several | - | QCR9 | -
r_1657: diffusion: L-glycine [m]<=>[c] | L-glycine [mitochondrion] <=> L-glycine [cytoplasm] | several | - | - | -
r_1656: diffusion: L-glycine [c]=>[e] | L-glycine [cytoplasm] => L-glycine [extracellular] | several | - | NYV1 or PEP12 or SNC2 or SSO1 or TLG2 or VAM3 | -
r_1658: diffusion: L-histidine [e]<=>[c] | L-histidine [extracellular] <=> L-histidine [cytoplasm] | several | - | ARN1 or ARN2 or ARN2 or ARN2 or GEX1 or KLMA_30001 or KLMA_50001 or KLMA_60558 or KLMA_70001 or SIT1 or VBA1 or fnx1 or fnx1 | -
r_1659: diffusion: L-isoleucine [e]<=>[c] | L-isoleucine [extracellular] <=> L-isoleucine [cytoplasm] | several | - | FMP42 | -
r_1660: diffusion: L-leucine [e]<=>[c] | L-leucine [cytoplasm] <=> L-leucine [extracellular] | several | - | ATG22 | -
r_1661: diffusion: L-lysine [e]<=>[c] | L-lysine [extracellular] <=> L-lysine [cytoplasm] | several | - | ARN1 or ARN2 or ARN2 or ARN2 or GEX1 or KLMA_30001 or KLMA_50001 or KLMA_60558 or KLMA_70001 or SIT1 or VBA1 or fnx1 or fnx1 | -
r_1662: diffusion: L-methionine [e]=>[c] | L-methionine [extracellular] => L-methionine [cytoplasm] | several | - | MUP3 | -
r_1663: diffusion: L-phenylalanine [e]<=>[c] | L-phenylalanine [extracellular] <=> L-phenylalanine [cytoplasm] | several | - | FMP42 | -
r_1664: diffusion: L-serine [m]<=>[c] | L-serine [mitochondrion] <=> L-serine [cytoplasm] | several | - | - | -
r_1665: diffusion: L-sorbose[e]<=>[c] | L-sorbose [extracellular] <=> L-sorbose [cytoplasm] | several | - | - | -
r_1666: diffusion: L-tyrosine [e]<=>[c] | L-tyrosine [extracellular] <=> L-tyrosine [cytoplasm] | several | - | ARN1 or ARN2 or ARN2 or ARN2 or GEX1 or KLMA_30001 or KLMA_50001 or KLMA_60558 or KLMA_70001 or SIT1 or VBA1 or fnx1 or fnx1 | -
r_1667: diffusion: L-valine [e]<=>[c] | L-valine [extracellular] <=> L-valine [cytoplasm] | several | - | FMP42 | -
r_1668: diffusion: laurate [e]<=>[c] | laurate [extracellular] <=> laurate [cytoplasm] | several | - | GRP78 or KLMA_60040 or MCH1 or SSA2 or SSA3 or SSB or SSC1 or SSQ1 | -
r_1671: diffusion: myo-inositol [e]<=>[c] | myo-inositol [extracellular] <=> myo-inositol [cytoplasm] | several | - | LAC12 or LAC12 or LAC12 or LAC12 | -
r_1676: diffusion: NADP(+) [c]<=>[r] | NADP(+) [cytoplasm] <=> NADP(+) [endoplasmic Reticulum] | several | - | - | -
r_1677: diffusion: NADPH [c]<=>[r] | NADPH [cytoplasm] <=> NADPH [endoplasmic Reticulum] | several | - | - | -
r_1678: diffusion: nitrate [e]<=>[c] | nitrate [extracellular] <=> nitrate [cytoplasm] | several | - | GRP78 or KLMA_60323 or SSA2 or SSA3 or SSB or SSC1 or SSQ1 | -
r_1679: diffusion: nitrate [m]=>[c] | nitrate [mitochondrion] => nitrate [cytoplasm] | several | - | QCR9 | -
r_1680: diffusion: nitric oxide [c]=>[e] | nitric oxide [cytoplasm] => nitric oxide [extracellular] | several | - | NYV1 or PEP12 or SNC2 or SSO1 or TLG2 or VAM3 | -
r_1681: diffusion: NMN[e]=>[c] | NMN [extracellular] => NMN [cytoplasm] | several | - | - | -
r_1685: diffusion: octanoate[e]<=>[c] | octanoate [extracellular] <=> octanoate [cytoplasm] | several | - | - | -
r_1682: diffusion: octanoate [c]=>[m] | octanoate [cytoplasm] => octanoate [mitochondrion] | several | - | PEX3 | -
r_1683: diffusion: octanoate [m]<=>[c] | octanoate [mitochondrion] <=> octanoate [cytoplasm] | several | - | NCE102 | -
r_1684: diffusion: octanoate [m]=>[c] | octanoate [mitochondrion] => octanoate [cytoplasm] | several | - | OXA1 | -
r_1686: diffusion: oleate [m]<=>[c] | oleate [mitochondrion] <=> oleate [cytoplasm] | several | - | NCE102 | -
r_1687: diffusion: oxaloacetate [e]<=>[c] | oxaloacetate [cytoplasm] <=> oxaloacetate [extracellular] | several | - | GRP78 or KLMA_60040 or SSA2 or SSA3 or SSB or SSC1 or SSQ1 | -
r_1688: diffusion: oxygen [c]<=>[m] | oxygen [cytoplasm] <=> oxygen [mitochondrion] | several | - | - | -
r_1689: diffusion: oxygen [e]<=>[c] | oxygen [extracellular] <=> oxygen [cytoplasm] | several | - | - | -
r_1693: diffusion: palmitoleate [m]<=>[c] | palmitoleate [mitochondrion] <=> palmitoleate [cytoplasm] | several | - | NCE102 | -
r_1694: diffusion: phenylacetaldehyde[c]<=>[e] | phenylacetaldehyde [cytoplasm] <=> phenylacetaldehyde [extracellular] | several | - | - | -
r_1695: diffusion: phosphate [e]<=>[c] | phosphate [cytoplasm] <=> phosphate [extracellular] | several | - | GRP78 or SSA2 or SSA3 or SSB or SSC1 or SSQ1 | -
r_1696: diffusion: phosphate [e]=>[c] | phosphate [extracellular] => phosphate [cytoplasm] | several | - | SYG1 | -
r_1697: diffusion: phosphatidate [m]<=>[c] | phosphatidate [mitochondrion] <=> phosphatidate [cytoplasm] | several | - | - | -
r_1698: diffusion: phosphatidyl-L-serine [c]<=>[m] | phosphatidyl-L-serine [cytoplasm] <=> phosphatidyl-L-serine [mitochondrion] | several | - | - | -
r_1699: diffusion: phosphatidylethanolamine [m]<=>[c] | phosphatidylethanolamine [mitochondrion] <=> phosphatidylethanolamine [cytoplasm] | several | - | - | -
r_1700: diffusion: phosphoenolpyruvate [e]<=>[c] | phosphoenolpyruvate [extracellular] <=> phosphoenolpyruvate [cytoplasm] | several | - | GRP78 or KLMA_60040 or MCH1 or SSA2 or SSA3 or SSB or SSC1 or SSQ1 | -
r_1701: diffusion: protein asparagine [c]<=>[r] | protein asparagine [cytoplasm] <=> protein asparagine [endoplasmic Reticulum] | several | - | - | -
r_1702: diffusion: pyruvate [e]<=>[c] | pyruvate [cytoplasm] <=> pyruvate [extracellular] | several | - | GRP78 or KLMA_60040 or SSA2 or SSA3 or SSB or SSC1 or SSQ1 | -
r_1703: diffusion: riboflavin [e]=>[c] | riboflavin [extracellular] => riboflavin [cytoplasm] | several | - | ESBP6 or MCH2 or MCH2 or MCH2 or MCH4 or MCH5 | -
r_1704: diffusion: S-adenosyl-L-methionine [m]=>[c] | S-adenosyl-L-methionine [mitochondrion] => S-adenosyl-L-methionine [cytoplasm] | several | - | QCR9 | -
r_1705: diffusion: sn-glycero-3-phosphocholine[e]<=>[c] | sn-glycero-3-phosphocholine [extracellular] <=> sn-glycero-3-phosphocholine [cytoplasm] | several | - | KLMA_30601 or KLMA_30672 | -
r_1707: diffusion: stearate [m]<=>[c] | stearate [mitochondrion] <=> stearate [cytoplasm] | several | - | NCE102 | -
r_1706: diffusion: stearate [e]<=>[c] | stearate [cytoplasm] <=> stearate [extracellular] | several | - | GRP78 or SSA2 or SSA3 or SSB or SSC1 or SSQ1 | -
r_1708: diffusion: sulphate [e]<=>[c] | sulphate [extracellular] <=> sulphate [cytoplasm] | several | - | GRP78 or KLMA_20368 or KLMA_20505 or RRT8 or SSA2 or SSA3 or SSB or SSC1 or SSQ1 or SUL2 | -
r_1709: diffusion: sulphite[c]=>[e] | sulphite [cytoplasm] => sulphite [extracellular] | several | - | SSU1 | -
r_1710: diffusion: taurine[c]<=>[e] | taurine [cytoplasm] <=> taurine [extracellular] | several | - | - | -
r_1711: diffusion: TDP [m]=>[c] | TDP [mitochondrion] => TDP [cytoplasm] | several | - | QCR9 | -
r_1712: diffusion: thymidine[e]=>[c] | thymidine [extracellular] => thymidine [cytoplasm] | several | - | - | -
r_1719: diffusion: urate [e]<=>[c] | urate [cytoplasm] <=> urate [extracellular] | several | - | GRP78 or KLMA_60040 or SSA2 or SSA3 or SSB or SSC1 or SSQ1 | -
r_1720: diffusion: uridine [e]<=>[c] | uridine [extracellular] <=> uridine [cytoplasm] | several | - | FUN26 | -
r_1721: diffusion: xanthosine[e]=>[c] | xanthosine [extracellular] => xanthosine [cytoplasm] | several | - | - | -
r_1722: diffusion: zymosterol [e]<=>[c] | zymosterol [extracellular] <=> zymosterol [cytoplasm] | several | - | ARV1 | -
r_1535: diffusion: 3-methoxy-4-hydroxymandelate [m]=>[c] | 3-methoxy-4-hydroxymandelate [mitochondrion] => 3-methoxy-4-hydroxymandelate [cytoplasm] | several | - | QCR9 | -
r_1536: diffusion: 3-methoxy-4-hydroxymandelate[ [c]<=>[m] | 3-methoxy-4-hydroxymandelate [cytoplasm] <=> 3-methoxy-4-hydroxymandelate [mitochondrion] | several | - | KLMA_60040 | -
r_1542: diffusion: 3,4-dihydroxyphenylacetate [c]<=>[m] | 3,4-dihydroxyphenylacetate [cytoplasm] <=> 3,4-dihydroxyphenylacetate [mitochondrion] | several | - | KLMA_60040 | -
r_1543: diffusion: 3,4-dihydroxyphenylacetate [m]=>[c] | 3,4-dihydroxyphenylacetate [mitochondrion] => 3,4-dihydroxyphenylacetate [cytoplasm] | several | - | QCR9 | -
r_1591: diffusion: decanoate [c]=>[e] | decanoate [cytoplasm] <=> decanoate [extracellular] | several | - | NCE102 or NDC1 or POM34 or SNL1 | -
r_1592: diffusion: decanoate [c]=>[e] | decanoate [cytoplasm] => decanoate [extracellular] | several | - | OXA1 | -
r_1593: diffusion: decanoate [c]=>[m] | decanoate [cytoplasm] => decanoate [mitochondrion] | several | - | PEX3 | -
r_1594: diffusion: decanoate [m]<=>[c] | decanoate [mitochondrion] <=> decanoate [cytoplasm] | several | - | NCE102 | -
r_1595: diffusion: decanoate [m]=>[c] | decanoate [mitochondrion] => decanoate [cytoplasm] | several | - | OXA1 | -
r_1669: diffusion: linoleate [c]<=>[m] | linoleate [cytoplasm] <=> linoleate [mitochondrion] | several | - | KLMA_60040 | -
r_1670: diffusion: linoleate [m]=>[c] | linoleate [mitochondrion] => linoleate [cytoplasm] | several | - | QCR9 | -
r_1672: diffusion: myristate [c]=>[m] | myristate [cytoplasm] => myristate [mitochondrion] | several | - | PEX3 | -
r_1674: diffusion: myristate [m]<=>[c] | myristate [mitochondrion] <=> myristate [cytoplasm] | several | - | NCE102 | -
r_1673: diffusion: myristate [e]<=>[c] | myristate [cytoplasm] <=> myristate [extracellular] | several | - | GRP78 or SSA2 or SSA3 or SSB or SSC1 or SSQ1 | -
r_1675: diffusion: myristate [m]=>[c] | myristate [mitochondrion] => myristate [cytoplasm] | several | - | OXA1 | -
r_1690: diffusion: palmitate [c]=>[m] | palmitate [cytoplasm] => palmitate [mitochondrion] | several | - | PEX3 | -
r_1691: diffusion: palmitate [m]<=>[c] | palmitate [mitochondrion] <=> palmitate [cytoplasm] | several | - | NCE102 | -
r_1692: diffusion: palmitate [m]=>[c] | palmitate [mitochondrion] => palmitate [cytoplasm] | several | - | OXA1 | -
r_1713: diffusion: TRX1 [c]=>[m] | TRX1 [cytoplasm] => TRX1 [mitochondrion] | several | - | PEX3 | -
r_1714: diffusion: TRX1 [m]<=>[c] | TRX1 [mitochondrion] <=> TRX1 [cytoplasm] | several | - | NCE102 | -
r_1715: diffusion: TRX1 [m]=>[c] | TRX1 [mitochondrion] => TRX1 [cytoplasm] | several | - | OXA1 | -
r_1716: diffusion: TRX1 disulphide [c]=>[m] | TRX1 disulphide [cytoplasm] => TRX1 disulphide [mitochondrion] | several | - | PEX3 | -
r_1717: diffusion: TRX1 disulphide [m]<=>[c] | TRX1 disulphide [mitochondrion] <=> TRX1 disulphide [cytoplasm] | several | - | NCE102 | -
r_1718: diffusion: TRX1 disulphide [m]=>[c] | TRX1 disulphide [mitochondrion] => TRX1 disulphide [cytoplasm] | several | - | OXA1 | -

Genes: GRP78, KLMA_60040, SSA2, SSA3, SSB, SSC1, SSQ1, MCH1, QCR9, FUN26, ADY2, ATO2, ATO3, AGP1, AGP2, AVT2, AVT3, AVT4, AVT6, AVT7, BAP3, BIO5, CAN1, DIP5, GAP1, GNP1, HIP1, HNM1, LYP1, MUP1, PUT4, SAM3, SSY1, TAT2, TPO5, UGA4, HGT1, HXT14, HXT15, ITR2, KHT2, KLMA_20402, KLMA_20580, KLMA_70050, LAC12, PLT5, RAG1, SNF3, STL1, TPO1, TPO3, ywtG, MEP2, MEP3, NYV1, PEP12, SNC2, SSO1, TLG2, VAM3, ARN1, ARN2, BTN1, GEX1, KLMA_30001, KLMA_50001, KLMA_60558, KLMA_70001, SIT1, VBA1, fnx1, NCE102, NDC1, POM34, SNL1, OXA1, PEX3, ARV1, KLMA_60323, OPT1, FPS1, COB, AQY1, VMA21, CCC1, FET3, FET4, FET5, FTH1, FTR1, FMP42, ATG22, MUP3, SYG1, ESBP6, MCH2, MCH4, MCH5, KLMA_30601, KLMA_30672, KLMA_20368, KLMA_20505, RRT8, SUL2, SSU1